Organism: Homo sapiens
Type: enzyme
EC: 2.7.11.24
General function: Involved in MAP kinase activity
Domains: Pkinase (PF00069)

Associated metabolites:
Adenosine triphosphate; ADP

Gene Ontology:
Function: atp binding; map kinase activity; receptor signaling protein serine/threonine kinase activity; protein serine/threonine kinase activity; protein kinase activity; binding; adenyl ribonucleotide binding; adenyl nucleotide binding; purine nucleoside binding; nucleoside binding; kinase activity; transferase activity, transferring phosphorus-containing groups; transferase activity; catalytic activity
Process: cellular metabolic process; phosphorus metabolic process; phosphate metabolic process; phosphorylation; protein amino acid phosphorylation; metabolic process

References:
PMID 15489334

Protein: Mitogen-activated protein kinase 4 (gene MAPK4, UniProt A1A4C4, HMDBP09522, locus 18q21.2)